MNXR162607: RPnTP hydrolase

Reaction: ?-D-ribose-1-methylphosphonate 5-phosphate (MNXM1094051) + diphosphate (MNXM11) = ?-D-ribose-1-methylphosphonate-5-triphosphate (MNXM1094102) + H2O (WATER)
Not balanced or not checked.
Compounds:
- ?-D-ribose-1-methylphosphonate 5-phosphate (MNXM1094051; biggM:prpmn)
- diphosphate (MNXM11; chebi:33019), HO7P2, charge -3, SMILES [H]OP(=O)([O-])OP(=O)([O-])[O-]
- ?-D-ribose-1-methylphosphonate-5-triphosphate (MNXM1094102; biggM:rpntp)
- H2O (WATER; mnx:WATER), H2O, charge 0, SMILES [H]O[H]

The same reaction in each source database:
- BiGG RPNTPH (RPnTP hydrolase): H+ + Diphosphate + ?-D-ribose-1-methylphosphonate 5-phosphate = H2O H2O + ?-D-ribose-1-methylphosphonate-5-triphosphate
